iqgap3 (ZFIN:ZDB-GENE-160226-1)
Organism: Danio rerio
Type: Gene Ontology causal activity model

Annotated activities:
- iqgap3 acts causally upstream of or within convergent extension involved in gastrulation [mutant phenotype: PMID 26286209]
- iqgap3 acts causally upstream of or within cell motility [mutant phenotype: PMID 26286209]